A lipid-related gene of Mus musculus (LIPID MAPS Proteome Database).

GO function: protein kinase A binding (IPI)
GO component: extracellular vesicular exosome (IEA); mitochondrion (IDA); Z disc (IDA)
Domains: A-kinase anchor 110kDa, C-terminal; SPHK1-interactor/A-kinase anchor 110kDa

The entry described above is Sphkap, SPHK1 interactor, AKAP domain containing (Mus musculus).